TRP1-G alpha-11-IP3R3-CAV1 signaling complex
Homo sapiens, CORUM

The results demonstrate that caveolar microdomains provide a scaffold for assembly of key Ca(2+) signaling proteins into a complex and coordination of the molecular interactions leading to the activation of SOC (store-operated Ca(2+) influx).

Functions: monoatomic ion channel activity; plasma membrane; monoatomic cation transport; monoatomic cation transmembrane transporter activity; inorganic ion homeostasis
Purification: coimmunoprecipitation
Reference: PMID 10766822

Subunits (4):
- CAV1 (caveolin 1): Caveolin-1
- ITPR3 (inositol 1,4,5-trisphosphate receptor type 3): Inositol 1,4,5-trisphosphate-gated calcium channel ITPR3
- TRPC1 (transient receptor potential cation channel subfamily C member 1): Short transient receptor potential channel 1
- GNA11 (G protein subunit alpha 11): Guanine nucleotide-binding protein subunit alpha-11
